Decrease, Proliferating Cell Nuclear Antigen leads to Increase, Cell cycle disruption
Key event relationship 3585, AOP-Wiki
Upstream event: Decrease, Proliferating Cell Nuclear Antigen
Downstream event: Increase, Cell cycle disruption

Part of:
- DBDPE-induced DNA damage increase in liver leading to Non-alcoholic fatty liver disease via liver steatosis and inhibition of regeneration (AOP 591)